EC 3.2.1.8: endo-1,4-beta-xylanase (BRENDA) (part 23 of 24)
Reaction: (Xylbeta(1-4))n + H2O = (Xylbeta(1-4))n-m + (Xylbeta(1-4))m

Hua, C.; Li, W.; Han, W.; Wang, Q.; Bi, P.; Han, C.; Zhu, L. Characterization of a novel thermostable GH7 endoglucanase from Chaetomium thermophilum capable of xylan hydrolysis (2018), Int. J. Biol. Macromol., 117, 342-349 .
Organisms: Thermochaetoides thermophila, Thermochaetoides thermophila CBS 144.50, Thermochaetoides thermophila DSM 1495, Thermochaetoides thermophila IMI 039719
Protein: CTHT_0045780 (G0S9G3) [Thermochaetoides thermophila, Thermochaetoides thermophila CBS 144.50, Thermochaetoides thermophila DSM 1495, Thermochaetoides thermophila IMI 039719]
Substrates and products: beta-1,4-D-glucan + H2O -> ? (bifunctional endoglucanase/xylanase enzyme) [Thermochaetoides thermophila, Thermochaetoides thermophila IMI 039719, Thermochaetoides thermophila DSM 1495, Thermochaetoides thermophila CBS 144.50]; beta-1,4-D-xylan + H2O -> ? (0.5% w/v xylan from beechwood) [Thermochaetoides thermophila, Thermochaetoides thermophila IMI 039719, Thermochaetoides thermophila DSM 1495, Thermochaetoides thermophila CBS 144.50]; beta-1,4-D-xylan + H2O -> ? (bifunctional endoglucanase/xylanase enzyme) [Thermochaetoides thermophila, Thermochaetoides thermophila IMI 039719, Thermochaetoides thermophila DSM 1495, Thermochaetoides thermophila CBS 144.50]; carboxymethyl cellulose + H2O -> ? (bifunctional endoglucanase/xylanase enzyme) [Thermochaetoides thermophila, Thermochaetoides thermophila IMI 039719, Thermochaetoides thermophila DSM 1495, Thermochaetoides thermophila CBS 144.50]; the bifunctional enzyme also shows endoglucanase activity (EC 3.2.1.4) hydrolyzing carboxymethyl cellulose and barley beta-glucan. Substrate specificity, overview. The enzyme shows endoglucanase, but not xylanase, activity with pretreated wheat straw and filter paper. CTendo7 produces cellooligosaccharides and xylooligosaccharides from the continuous enzymatic saccharification of carboxymethyl cellulose-Na and xylan, respectively. No xylanase activity with (+)-arabinogalactan, D-galacto-D-mannan, amylose, chitin, and sucrose [Thermochaetoides thermophila, Thermochaetoides thermophila IMI 039719, Thermochaetoides thermophila DSM 1495, Thermochaetoides thermophila CBS 144.50]
Metals and ions: Ca2+ (5 mM, 1.1fold activation, substrate: carboxymethyl cellulose) [Thermochaetoides thermophila]; Ca2+ (5 mM, 1.2fold activation, substrate: xylan) [Thermochaetoides thermophila]; Ca2+ (activates 19.5% at 5 mM) [Thermochaetoides thermophila]; Co2+ (5 mM, 1.4fold activation, substrate: carboxymethyl cellulose) [Thermochaetoides thermophila]; Mn2+ (5 mM, 1.4fold activation, substrate: xylan) [Thermochaetoides thermophila]; Mn2+ (5 mM, 1.7fold activation, substrate: carboxymethyl cellulose) [Thermochaetoides thermophila]; Mn2+ (activates at 47.5% at 1 mM, 38.6% at 5 mM) [Thermochaetoides thermophila]; poor effects by 1-5 mM Co2+ [Thermochaetoides thermophila]
Inhibitors (-): Ag+ (18.5% inhibition at 1 mM, 62.5% inhibition at 5 mM; 5 mM, 62.5% loss of activity, substrate: xylan; 5 mM, 68.25% loss of activity, substrate: carboxymethyl cellulose) [Thermochaetoides thermophila]; Co2+ (5 mM, 2% loss of activity, substrate: xylan) [Thermochaetoides thermophila]; Cu2+ (5 mM, complete loss of activity, substrate: carboxymethyl cellulose; 5 mM, complete loss of activity, substrate: xylan; complete inhibition at 1-5 mM) [Thermochaetoides thermophila]; Fe3+ (5 mM, 70.3% loss of activity, substrate: carboxymethyl cellulose; 5 mM, 78.5% loss of activity, substrate: xylan; 8.3% inhibition at 1 mM, 78.5% inhibition at 5 mM) [Thermochaetoides thermophila]; Mg2+ (22.7% inhibition at 1 mM, 50.6% inhibition at 5 mM; 5 mM, 51% loss of activity, substrate: xylan; 5 mM, 64.5% loss of activity, substrate: carboxymethyl cellulose) [Thermochaetoides thermophila]; Zn2+ (17.1% inhibition at 1 mM, 55.2% at 5 mM; 5 mM, 4.4% loss of activity, substrate: carboxymethyl cellulose; 5 mM, 55% loss of activity, substrate: xylan) [Thermochaetoides thermophila]
KM: for beta-1,4-D-xylan (Km-value: 10.28 mg/ml, pH 5.0, 55°C) [Thermochaetoides thermophila]; for carboxymethyl cellulose (Km-value: 79.19 mg/ml, pH 5.0, 55°C) [Thermochaetoides thermophila]; for beta-1,4-D-glucan (Km-value: 9.82 mg/ml, pH 5.0, 55°C) [Thermochaetoides thermophila]; Michaelis-Menten kinetics, Km is 10.28 mg/ml for beta-1,4-D-xylan [Thermochaetoides thermophila]
kcat: 0.0007 s-1 for beta-1,4-D-glucan (pH 5.0, 55°C) [Thermochaetoides thermophila]; 0.00158 s-1 for beta-1,4-D-xylan (pH 5.0, 55°C) [Thermochaetoides thermophila]; 0.00158 s-1 for beta-1,4-D-xylan (recombinant His-tagged enzyme, pH 5.0, 55°C) [Thermochaetoides thermophila]; 0.00211 s-1 for carboxymethyl cellulose (pH 5.0, 55°C) [Thermochaetoides thermophila]
Specific activity: 3.05 µmol/min/mg (purified recombinant His-tagged enzyme, pH 5.0, 55°C, substrate beta-xylan) [Thermochaetoides thermophila]
Function: the enzyme belongs to the glycosyl hydrolase family 7, GH7. Residue Glu197 acts as the active-site nucleophile and Glu202 is the acid-base catalyst, and this is consistent with a catalytic mechanism leading to a net retention of configuration at the anomeric carbon in the deep substrate binding cleft [Thermochaetoides thermophila]
Post-translational modification: glycoprotein [Thermochaetoides thermophila]; glycoprotein (predicted one N-linked glycosylation site (N261) and three O-linked glycosylation sites (T32, T312 and T332), respectively) [Thermochaetoides thermophila]
Subunits: x * 47000, about, sequence calculation, x * 48000, recombinant His6-tagged enzyme, SDS-PAGE [Thermochaetoides thermophila]
Molecular weight: 47000 Da (calculated from sequence) [Thermochaetoides thermophila]
pH optimum: 5 [Thermochaetoides thermophila]; 5 (for CTendo7's xylanase activity and endoglucanase activity) [Thermochaetoides thermophila]
pH range: 3.5-9.5 (activity range, profile overview) [Thermochaetoides thermophila]; 4-7 (pH 4.0: about 75% of maximal activity, pH 7.0: about 35% of maximal activity, substrate: carboxymethyl cellulose) [Thermochaetoides thermophila]; 4-7 (pH 4.0: about 85% of maximal activity, pH 7.0: about 45% of maximal activity, substrate: xylan) [Thermochaetoides thermophila]
Temperature optimum: 55 °C [Thermochaetoides thermophila]; 55 °C (for CTendo7's xylanase activity and endoglucanase activity) [Thermochaetoides thermophila]
Temperature range: 30-90 °C (activity range, profile overview) [Thermochaetoides thermophila]; 40-80 °C (40°C: about 40% of maximal activity, 80°C: about 50% of maximal activity, substrate: xylan) [Thermochaetoides thermophila]; 40-80 °C (40°C: about 50% of maximal activity, 80°C: about 50% of maximal activity, substrate: carboxymethyl cellulose) [Thermochaetoides thermophila]
pI: 6.02 (sequence calculation) [Thermochaetoides thermophila]; 6.02 (calculated from sequence) [Thermochaetoides thermophila]
Thermal stability: 60 °C (120 min, enzyme retains about 85% of its initial activity, xylanase ativity) [Thermochaetoides thermophila]; 60 °C (120 min, enzyme retains more than 80% of its initial activity, endoglucanase activity) [Thermochaetoides thermophila]; 60 °C (purified recombinant His-tagged enzyme, 90% activity remaining after 120 min) [Thermochaetoides thermophila]; 70 °C (60 min, enzyme retains 66.2% of its initial activity, xylanase ativity) [Thermochaetoides thermophila]; 70 °C (60 min, enzyme retains 74.3% of its initial activity, endoglucanase activity) [Thermochaetoides thermophila]; 70 °C (purified recombinant His-tagged enzyme, half-life of endoxylanase activity is 100 min, 40% activity remaining after 120 min) [Thermochaetoides thermophila]; 80 °C (60 min, enzyme retains 61.3% of its initial activity, endoglucanase activity) [Thermochaetoides thermophila]; 80 °C (60 min, enzyme retains about 50% of its initial activity, xylanase ativity) [Thermochaetoides thermophila]; 80 °C (purified recombinant His-tagged enzyme, half-life of endoxylanase activity is 40 min, 10% activity remaining after 80 min, inactivation after 120 min) [Thermochaetoides thermophila]; 90 °C (40 min, enzyme retains about 28% of its initial activity, endoglucanase activity) [Thermochaetoides thermophila]; 90 °C (60 min, enzyme retains about 30% of its initial activity, xylanase ativity) [Thermochaetoides thermophila]; 90 °C (purified recombinant His-tagged enzyme, half-life of endoxylanase activity is 30 min, inactivation after 80 min) [Thermochaetoides thermophila]
Cloning: gene ctendo7, DNA and amino acid sequence determination and analysis, sequence comparisons, recombinant expression of C-terminally His6-tagged enzyme in Pichia pastoris strain GS115 [Thermochaetoides thermophila]; heterologously expressed in Pichia pastoris [Thermochaetoides thermophila]
Purification: recombinant His-tagged enzyme from Pichia pastoris strain GS115 by nickel affinity chromatography [Thermochaetoides thermophila]
Application: industry (the enzyme is a promising candidate for industrial lignocellulosic biomass conversion. Generation of soluble oligosaccharides from lignocellulose is a critical step in bioethanol production. The enzyme produces cello-oligosaccharides and xylo-oligosaccharides from the continuous enzymatic saccharification of sodium carboxymethyl cellulose and xylan, respectively) [Thermochaetoides thermophila]
Names used: bifunctional endoglucanase/xylanase [Thermochaetoides thermophila]; ctendo7 [Thermochaetoides thermophila]; CTHT_0045780 (gene name, UniProt) [Thermochaetoides thermophila]; GH7 endoglucanase [Thermochaetoides thermophila]; cf. EC 3.2.1.4 [Thermochaetoides thermophila]

Adiguzel, G.; Faiz, O.; Sisecioglu, M.; Sari, B.; Baltaci, O.; Akbulut, S.; Genc, B.; Adiguzel, A. A novel endo-beta-1,4-xylanase from Pediococcus acidilactici GC25, purification, characterization and application in clarification of fruit juices (2019), Int. J. Biol. Macromol., 129, 571-578 .
Organisms: Pediococcus acidilactici, Pediococcus acidilactici GC25
Substrates and products: clarification of fruit juice with Pediococcus acidilactici GC25 xylanase, overview [Pediococcus acidilactici, Pediococcus acidilactici GC25]
Metals and ions: no or poor effects by K+, Cd2+, Ba2+, Co2+, Sr2+, Mg2+, Ca2+, Al3+, Zn2+, and Ni2+ [Pediococcus acidilactici]
KM: Km value of the purified GC25 xylanase is 3.10 mg/ml [Pediococcus acidilactici]
Specific activity: 318.45 µmol/min/mg (purified native enzyme, pH 7.0, 40°C) [Pediococcus acidilactici]
Localisation: extracellular [Pediococcus acidilactici]
pH optimum: 7 [Pediococcus acidilactici]
pH range: 4-9 (native extracellular enzyme, over 50% activity within this range, profile overview) [Pediococcus acidilactici]
Temperature optimum: 40 °C [Pediococcus acidilactici]
Temperature range: 10-80 °C (native extracellular enzyme, over 65% activity within this range, profile overview) [Pediococcus acidilactici]
pH stability: 3 (purified extracellular enzyme, 85% activity remaining after 24 h, 50% activity remaining after 168 h) [Pediococcus acidilactici]; 5 (purified extracellular enzyme, 85% activity remaining after 24 h, 70% activity remaining after 168 h) [Pediococcus acidilactici]; 7 (purified extracellular enzyme, 95% activity remaining after 24 h, 80% activity remaining after 168 h) [Pediococcus acidilactici]; 9 (purified extracellular enzyme, 90% activity remaining after 24 h, 80% activity remaining after 168 h) [Pediococcus acidilactici]
Thermal stability: 40-50 °C (purified extracellular enzyme, 2 h, over 80% activity remaining) [Pediococcus acidilactici]; 60 °C (purified extracellular enzyme, 2 h, loss of 80% activity, half-life is 20 min) [Pediococcus acidilactici]
Cloning: gene xynA [Pediococcus acidilactici]
Purification: native extracellular enzyme 4.6fold by acetone precipitation, anion exchange and cation exchange chromatography [Pediococcus acidilactici]
Application: food industry (fruit juice clarification potential of GC25 xylanase at mild conditions. Pediococcus acidilactici strain GC25 xylanase causes a high increase in reducing sugar content after 30 min incubation at 40°C) [Pediococcus acidilactici]
Names used: endo-beta-1,4-xylanase [Pediococcus acidilactici]; GC25 xylanase [Pediococcus acidilactici]; XynA [Pediococcus acidilactici]

Chen, Z.; Liu, Y.; Zaky, A.A.; Liu, L.; Chen, Y.; Li, S.; Jia, Y. Characterization of a novel xylanase from Aspergillus flavus with the unique properties in production of xylooligosaccharides (2019), J. Basic Microbiol., 59, 351-358 .
Organisms: Aspergillus flavus, Aspergillus flavus ATCC 200026, Aspergillus flavus FGSC A1120, Aspergillus flavus JCM 12722, Aspergillus flavus NRRL 3357, Aspergillus flavus SRRC 167
Protein: xlnB (B8NJ86) [Aspergillus flavus, Aspergillus flavus ATCC 200026, Aspergillus flavus FGSC A1120, Aspergillus flavus JCM 12722, Aspergillus flavus NRRL 3357, Aspergillus flavus SRRC 167]
Natural substrates and products: beechwood xylan + H2O -> xylobiose + xylopentaose + ? (the endoxylanase hydrolyzes beechwood xylan to only yield xylobiose (X2) and xylopentaose) [Aspergillus flavus, Aspergillus flavus SRRC 167, Aspergillus flavus ATCC 200026, Aspergillus flavus FGSC A1120, Aspergillus flavus NRRL 3357, Aspergillus flavus JCM 12722]
Substrates and products: AfXynB rapidly hydrolyzes xylotetraose and slightly hydrolyze xylotriose to xylobiose as the major end product without formation of the corresponding amount of xylose, but hardly hydrolyzes xylobiose. No activity with 4-nitrophenyl beta-D-xylopyranoside and carboxymethyl cellulose [Aspergillus flavus, Aspergillus flavus SRRC 167, Aspergillus flavus ATCC 200026, Aspergillus flavus FGSC A1120, Aspergillus flavus NRRL 3357, Aspergillus flavus JCM 12722]; xylotetraose + H2O -> 2 xylobiose [Aspergillus flavus, Aspergillus flavus SRRC 167, Aspergillus flavus ATCC 200026, Aspergillus flavus FGSC A1120, Aspergillus flavus NRRL 3357, Aspergillus flavus JCM 12722]
Inhibitors (-): the enzyme displays an excellent tolerance to trypsin and pepsin proteases but is degraded by proteinase K, and slightly by alkaline protease [Aspergillus flavus]
Specific activity: 383.4 µmol/min/mg (purified native extracellular enzyme, pH 7.5, 55°C, substrate beechwood xylan) [Aspergillus flavus]
Localisation: extracellular (the enzyme is secreted) [Aspergillus flavus]
Source tissue: mycelium (production of the xylanase by Aspergillus flavus using corncobs as the sole carbon source in shake-flask cultures is monitored at 35°C for 5 day) [Aspergillus flavus]
Subunits: x * 32200, SDS-PAGE [Aspergillus flavus]
pH optimum: 7.5 [Aspergillus flavus]
pH range: 5.5-9 (over 50% of maximal activity within this range, profile overview) [Aspergillus flavus]
Temperature optimum: 55 °C [Aspergillus flavus]
Temperature range: 40-63 °C (over 50% of maximal activity within this range, profile overview) [Aspergillus flavus]
pH stability: 4-9.5 (purified native, over 80% activity remaining) [Aspergillus flavus]
Thermal stability: 30-50 °C (purified native, 30% activity remaining) [Aspergillus flavus]; 30-50 °C (purified native, stable at) [Aspergillus flavus]; 60 °C (purified native, inactivation) [Aspergillus flavus]
Purification: native extracellular enzyme from crude culture supernatant 1.7fold by ammonium sulfate fractionation, dialysis, and gel filtration, to homogeneity [Aspergillus flavus]
Names used: AfXynB [Aspergillus flavus]; beta-1, 4-endoxylanase [Aspergillus flavus]; xlnB [Aspergillus flavus]; XynB [Aspergillus flavus]

Zhou, T.; Xue, Y.; Ren, F.; Dong, Y. Antioxidant activity of xylooligosaccharides prepared from Thermotoga maritima using recombinant enzyme cocktail of beta-xylanase and alpha-glucuronidase (2018), J. Carbohydr. Chem., 37, 210-224 .
Organisms: Thermotoga maritima, Thermotoga maritima ATCC 43589
Protein: TM_0070 (Q9WXS5) [Thermotoga maritima, Thermotoga maritima ATCC 43589]
Cloning: xylanase (XynB) and alpha-glucuronidase (AguA) from Thermotoga maritima are coproduced in Escherichia coli through dual-promoter and bicistronic constructs [Thermotoga maritima]
Application: food industry (xylooligosaccharide derived from enzymatic hydrolysis of biopolymers is of considerable importance in preparing nutritional health oligosaccharides useful in food and pharmaceutical industries. To create added value products from hardwood xylan, xylanase (XynB) and alpha-glucuronidase (AguA) from Thermotoga maritima were co-produced in Escherichia coli through dual-promoter and bicistronic constructs) [Thermotoga maritima]
Names used: XynB [Thermotoga maritima]

de Almeida, M.; Guimaraes, V.; Falkoski, D.; de Camargo, B.; Fontes-Santana, G.; Maitan-Alfenas, G.; de Rezende, S. Purification and characterization of an invertase and a transfructosylase from Aspergillus terreus (2018), J. Food Biochem., 42, e12551.
Organisms: Bacillus subtilis, Bacillus subtilis DFR40
Substrates and products: xylan + H2O -> xylose + xylotriose + xylotetraose [Bacillus subtilis, Bacillus subtilis DFR40]
Localisation: extracellular [Bacillus subtilis]
Subunits: x * 35000, SDS-PAGE [Bacillus subtilis]
Molecular weight: 35000 Da (SDS-PAGE) [Bacillus subtilis]
pH optimum: 9 [Bacillus subtilis]
Temperature optimum: 100 °C [Bacillus subtilis]
Temperature range: 50-100 °C (50°C: about 50% of maximal activity, 100°C: maximal activity) [Bacillus subtilis]
pH stability: 4-12 (18h, 4°C, stable) [Bacillus subtilis]
Thermal stability: 55-85 °C (30 min, enzyme retains more than 70% of its initial activity) [Bacillus subtilis]
Application: food industry (application of the extremely thermo- and alkali-stable enzyme for preparation of prebiotic xylooligosaccharides) [Bacillus subtilis]

Cai, L.; Zhang, M.; Shao, T.; He, Y.; Li, J.; Ren, B.; Zhou, C. Effect of introducing disulfide bridges in C-terminal structure on the thermostability of xylanase XynZF-2 from Aspergillus niger (2019), J. Gen. Appl. Microbiol., 65, 240-245.
Organisms: Aspergillus niger
Protein: xynZF-2 (I3QKR9)
Metals and ions: Ca2+ (activates); Zn2+ (activates)
Activators (+): EDTA (activates)
Inhibitors (-): Cu2+; Fe3+; Mn2+; Pb2+
Variants: T205C/A52C (the optimum temperature of the mutant enzyme is improved from 45°C to 60°C, and it retains greater than 90.0% activity (wild-type enzyme retains only 50.0% activity) after treatment at 50°C for 85 min. The optimum pH of mutant xylanase is similar to wild-type enzyme (pH 5.0). The pH stability span (5.0-7.0) of the wild-type enzyme is increased to 3.0-9.0 for the mutant enzyme)
pH optimum: 5 (wild-type enzyme and mutant enzyme T205C/A52C)
Temperature optimum: 45 °C (wild-type enzyme); 60 °C (mutant enzyme T205C/A52C)
pH stability: 3-9 (1 h, 40°C, mutant enzyme T205C/A52C is stable); 5-7 (1 h, 40°C, wild-type enzyme is stable)
Thermal stability: 45 °C (1 h, the wild-type enzyme almost completely loses its activity); 55 °C (1 h, mutant enzyme T205C/A52C retains more than 80% of its initial activity)
Cloning: the mutant gene xynZFTA is cloned into pPIC9K and expressed in Pichia pastoris
Names used: xylanase XynZF-2

Verma, A.; Goyal, A. A novel member of family 30 glycoside hydrolase subfamily 8 glucuronoxylan endo-beta-1,4-xylanase (CtXynGH30) from Clostridium thermocellum orchestrates catalysis on arabinose decorated xylans (2016), J. Mol. Catal. B, 129, 6-14 .
Organisms: Acetivibrio thermocellus
Substrates and products: 4-O-methyl glucuronoxylan + H2O -> ?; arabinan + H2O -> ? (from sugar beet, low activity); arabinogalactan + H2O -> ? (low activity); arabinoxylan + H2O -> ? (from rye or wheat, low activity); beechwood xylan + H2O -> ? (best substrate, TLC analysis of CtXynGH30 hydrolysis products from beechwood xylan. CtXynGH30 shows the release of a series of higher xylooligosaccharides, overview); birchwood xylan + H2O -> ? (high activity); galactomannan + H2O -> ? (from Konjac, low activity); galactomannan + H2O -> ? (from locust bean, low activity); CtXynGH30 shows the release of a series of higher xylooligosaccharides, implying the endo-acting cleavageby the enzyme. No activity on 4-nitrophenyl-beta-D-xylopyranoside indicating that CtXynGH30 lacks exo-cleaving activity. No activity with carob galactomannan, galactan (lupin), beta-D-glucan (barley), carboxy methylcellulose, pecticgalactan (apple), pecticgalactan (Citrus), pecticgalactan (lupin), rhamnogalacturonan, curdlan, pullulan, and pustulan; oat spelt xylan + H2O -> ?; xyloglucan + H2O -> ? (low activity)
Metals and ions: Li+ (activates)
Activators (+): EDTA
Inhibitors (-): 2-mercaptoethanol; Ca2+ (slight inhibition); Co2+; Cu2+; Fe2+; Hg2+ (complete inhibition at 1 mM); Mg2+ (slight inhibition); NaCl; Ni2+; SDS; Urea
KM: Vmax and Km are 40.52 U/mg and 2.2 mg/ml, respectively, with beechwood xylan as substrate
kcat: 2008.3 s-1 for beechwood xylan (pH 6.0, 37°C)
Function: evolution (CtXynGH30 is a family 30 glycoside hydrolase subfamily 8 glucuronoxylan endo-beta-1,4-xylanase)
Subunits: x * 60000, recombinant enzyme, SDS-PAGE, x * 61200, about, sequence calculation
pH optimum: 6
pH range: 2.5-11.5 (activity range, profile overview)
Temperature optimum: 70 °C
Temperature range: 30-85 °C (over 50% of maximal activity within this range, profile overview)
pH stability: 4-11 (completely stable at pH 7.0, over 50% activity remaining at pH 4.0-11.0, inactivation at pH 12.0 and pH below 2.0)
Cloning: CtXynGH30, recombinant overexpression in Escherichia coli strain BL21
Names used: CtXynGH30; family 30 glycoside hydrolase subfamily 8 glucuronoxylan endo-beta-1,4-xylanase

Dixadaz, G.; Coniglio, R.; Velazquez, J.; Zapata, P.; Villalba, L.; Fonseca, M. Adding value to lignocellulosic wastes via their use for endoxylanase production by Aspergillus fungi (2019), Mycologia, 111, 195-205 .
Organisms: Aspergillus niger, Aspergillus niger LBM 055, Aspergillus niger LBM 134
Source tissue: cell culture (endoxylanase production is optimized using agricultural bagasses and cost 20 times less than enzyme production using synthetic xylan) [Aspergillus niger]
Names used: endoxylanase [Aspergillus niger]

Romero-Fernandez, M.; Moreno-Perez, S.; Martins de Oliveira, S.; Santamaria, R.I.; Guisan, J.M.; Rocha-Martin, J. Preparation of a robust immobilized biocatalyst of beta-1,4-endoxylanase by surface coating with polymers for production of xylooligosaccharides from different xylan sources (2018), New Biotechnol., 44, 50-58 .
Organisms: Streptomyces halstedii, Streptomyces halstedii JM8
Protein: xysA (Q59922) [Streptomyces halstedii, Streptomyces halstedii JM8]
Substrates and products: beechwood xylan + H2O -> ? [Streptomyces halstedii, Streptomyces halstedii JM8]; beechwood xylan + H2O -> ? (hydolysis is 93% in 4 h. Maximum values of xylooligosaccharides are found for beechwood at 20.6 mg/ml. Enzyme immobilized and stabilized on glyoxyl-agarose beads by multipoint covalent attachment, optimal modification consists of surface coating with a bilayer formed by a layer of derived dextran polymers and a layer of polyethylenimine) [Streptomyces halstedii, Streptomyces halstedii JM8]; corncob xylan + H2O -> ? [Streptomyces halstedii, Streptomyces halstedii JM8]; corncob xylan + H2O -> ? (hydolysis is 100% in 1 h. Maximum values of xylooligosaccharides are found for beechwood at 30.4 mg/ml. Enzyme immobilized and stabilized on glyoxyl-agarose beads by multipoint covalent attachment, optimal modification consists of surface coating with a bilayer formed by a layer of derived dextran polymers and a layer of polyethylenimine) [Streptomyces halstedii, Streptomyces halstedii JM8]; wheat straw + H2O -> ? (hydolysis is 44% in 5 h. Maximum values of xylooligosaccharides are found for beechwood at 12.5 mg/ml. Enzyme immobilized and stabilized on glyoxyl-agarose beads by multipoint covalent attachment, optimal modification consists of surface coating with a bilayer formed by a layer of derived dextran polymers and a layer of polyethylenimine) [Streptomyces halstedii, Streptomyces halstedii JM8]; wheat straw xylan + H2O -> ? [Streptomyces halstedii, Streptomyces halstedii JM8]
Function: the enzyme is immobilized and stabilized on glyoxyl-agarose beads by multipoint covalent attachment using a novel strategy based on surface coating with a multilayer of polymers. The optimal modification consists of surface coating with a bilayer formed by a layer of derived dextran polymers and a layer of polyethylenimine [Streptomyces halstedii]
Variants: preparation of a robust immobilized biocatalyst of beta-1,4-endoxylanase C-terminally His-tagged Xys1 by surface coating with polymers for production of xylooligosaccharides from different xylan sources. Surface coating of dextran-modified Ag-G-Xys1-L and Ag-G-Xys1-H biocatalysts with cationic polymer (PEI) by chemical modifications via ionic exchange. The optimized biocatalyst is 550fold more stable than one-point covalent immobilized C-terminally His-tagged Xys1 at 70°C, pH 7.0. Hydrolysis of beechwood, wheat straw and corncob xylans is 93% in 4 h, 44% in 5 h and 100% in 1 h, respectively. Maximum values of xylooligosaccharides are found for beechwood at 20.6 mg/ml, wheat at 12.5 mg/ml, and corncob at 30.4 mg/ml. The optimized biocatalyst is reused for 15 reaction cycles without affecting its catalytic activity. Method optmization and evaluation, overview [Streptomyces halstedii]
pH optimum: 7 [Streptomyces halstedii]
Temperature optimum: 70 °C [Streptomyces halstedii]
Cloning: gene xysA, recombinant expression of C-terminally His-tagged Xys1 in Streptomyces lividans, the enzyme is secreted [Streptomyces halstedii]; overexpressed in Streptomyces lividans [Streptomyces halstedii]
Purification: recombinant extracellular C-terminally His-tagged Xys1 from Streptomyces lividans [Streptomyces halstedii]
Names used: beta-1,4-endoxylanase [Streptomyces halstedii]; endoxylanase Xys1DELTA [Streptomyces halstedii]; xysA [Streptomyces halstedii]

Sharma, K.; Antunes, I.; Rajulapati, V.; Goyal, A. Molecular characterization of a first endo-acting beta-1,4-xylanase of family 10 glycoside hydrolase (PsGH10A) from Pseudopedobacter saltans comb. nov (2018), Process Biochem., 70, 79-89 .
Organisms: Pseudopedobacter saltans, Pseudopedobacter saltans ATCC 51119, Pseudopedobacter saltans DSM 12145, Pseudopedobacter saltans JCM 21818, Pseudopedobacter saltans LMG 10337, Pseudopedobacter saltans NBRC 100064, Pseudopedobacter saltans NCIMB 13643
Protein: Pedsa_2704 (F0S6Y3) (i.e. Pedobacter saltans) [Pseudopedobacter saltans, Pseudopedobacter saltans ATCC 51119, Pseudopedobacter saltans DSM 12145, Pseudopedobacter saltans JCM 21818, Pseudopedobacter saltans LMG 10337, Pseudopedobacter saltans NBRC 100064, Pseudopedobacter saltans NCIMB 13643]
Substrates and products: 4-O methyl-glucuronoxylan + H2O -> ? (moderate activity) [Pseudopedobacter saltans]; beechwood xylan + H2O -> xylose + xylobiose + xylotetraose (best substrate) [Pseudopedobacter saltans]; birchwood xylan + H2O -> ? (moderate activity) [Pseudopedobacter saltans, Pseudopedobacter saltans NBRC 100064, Pseudopedobacter saltans JCM 21818, Pseudopedobacter saltans NCIMB 13643, Pseudopedobacter saltans ATCC 51119, Pseudopedobacter saltans LMG 10337, Pseudopedobacter saltans DSM 12145]; enzyme PsGH10A hydrolyzes products of xylan and substituted xylan indicate production of series of short-chain xylooligosaccharides and arabinoxylo-saccharides, substrate specificity, overview [Pseudopedobacter saltans, Pseudopedobacter saltans NBRC 100064, Pseudopedobacter saltans JCM 21818, Pseudopedobacter saltans NCIMB 13643, Pseudopedobacter saltans ATCC 51119, Pseudopedobacter saltans LMG 10337, Pseudopedobacter saltans DSM 12145]; oat spelt xylan + H2O -> ? (low activity) [Pseudopedobacter saltans, Pseudopedobacter saltans NBRC 100064, Pseudopedobacter saltans JCM 21818, Pseudopedobacter saltans NCIMB 13643, Pseudopedobacter saltans ATCC 51119, Pseudopedobacter saltans LMG 10337, Pseudopedobacter saltans DSM 12145]; rye arabinoxylan + H2O -> ? (soluble and insoluble, the latter is less active, moderate to lower activity) [Pseudopedobacter saltans]; wheat arabinoxylan + H2O -> ? (soluble and insoluble, the latter is less active, moderate to lower activity) [Pseudopedobacter saltans, Pseudopedobacter saltans NBRC 100064, Pseudopedobacter saltans JCM 21818, Pseudopedobacter saltans NCIMB 13643, Pseudopedobacter saltans ATCC 51119, Pseudopedobacter saltans LMG 10337, Pseudopedobacter saltans DSM 12145]; xylan + H2O -> ? (molecular weight of 20000-30000, high activity) [Pseudopedobacter saltans, Pseudopedobacter saltans NBRC 100064, Pseudopedobacter saltans JCM 21818, Pseudopedobacter saltans NCIMB 13643, Pseudopedobacter saltans ATCC 51119, Pseudopedobacter saltans LMG 10337, Pseudopedobacter saltans DSM 12145]
Metals and ions: Mn2+ (activates by 29% at 2 mM) [Pseudopedobacter saltans]
Inhibitors (-): Ag+ (complete inhibition at 2 mM) [Pseudopedobacter saltans]; Ba2+ (42% inhibition at 2 mM) [Pseudopedobacter saltans]; Co2+ (39% inhibition at 2 mM) [Pseudopedobacter saltans]; Cu2+ (85% inhibition at 2 mM) [Pseudopedobacter saltans]; EDTA (36% inhibition at 2 mM) [Pseudopedobacter saltans]; guanidine hydrochloride (84% inhibition at 2 M) [Pseudopedobacter saltans]; Hg2+ (complete inhibition at 2 mM) [Pseudopedobacter saltans]; Li+ (54% inhibition at 2 mM) [Pseudopedobacter saltans]; Ni2+ (48% inhibition at 2 mM) [Pseudopedobacter saltans]; Pb2+ (65% inhibition at 2 mM) [Pseudopedobacter saltans]; SDS (55% inhibition at 0.25% w/v) [Pseudopedobacter saltans]; Urea (80% inhibition at 0.5 M) [Pseudopedobacter saltans]; Zn2+ (51% inhibition at 2 mM) [Pseudopedobacter saltans]
KM: Michaelis-Menten and Lineweaver-Burk kinetics, Km for beechwood xylan is 6.2 mg/ml for birchwood 3.9 mg/ml, and for xylan MW 2000-30000 5.1 mg/ml [Pseudopedobacter saltans]
kcat: 36.8 s-1 for birchwood xylan (His-tagged enzyme, pH 6.0, 40°C) [Pseudopedobacter saltans]; 45.9 s-1 for xylan (His-tagged enzyme, pH 6.0, 40°C, substrate xylan MW 20000-30000) [Pseudopedobacter saltans]; 52.2 s-1 for beechwood xylan (His-tagged enzyme, pH 6.0, 40°C) [Pseudopedobacter saltans]
Specific activity: 8 µmol/min/mg (purified recombinant His-tagged enzyme, pH 6.0, 40°C, substrate oat spelt xylan) [Pseudopedobacter saltans]; 12.7 µmol/min/mg (purified recombinant His-tagged enzyme, pH 6.0, 40°C, substrate insoluble wheat arabinoxylan) [Pseudopedobacter saltans]; 18.7 µmol/min/mg (purified recombinant His-tagged enzyme, pH 6.0, 40°C, substrate insoluble rye arabinoxylan) [Pseudopedobacter saltans]; 22.3 µmol/min/mg (purified recombinant His-tagged enzyme, pH 6.0, 40°C, substrate soluble wheat arabinoxylan) [Pseudopedobacter saltans]; 25.4 µmol/min/mg (purified recombinant His-tagged enzyme, pH 6.0, 40°C, substrate soluble rye arabinoxylan) [Pseudopedobacter saltans]; 37.3 µmol/min/mg (purified recombinant His-tagged enzyme, pH 6.0, 40°C, substrate birchwood xylan) [Pseudopedobacter saltans]; 47 µmol/min/mg (purified recombinant His-tagged enzyme, pH 6.0, 40°C, substrate 4-O methyl-glucuronoxylan) [Pseudopedobacter saltans]; 57.1 µmol/min/mg (purified recombinant His-tagged enzyme, pH 6.0, 40°C, substrate xylan with MW of 20000-30000) [Pseudopedobacter saltans]; 59.7 µmol/min/mg (purified recombinant His-tagged enzyme, pH 6.0, 40°C, substrate beechwood xylan) [Pseudopedobacter saltans]
Function: evolution (the enzyme belongs to the glycoside hydrolase family 10, GH10) [Pseudopedobacter saltans]
Subunits: x * 43000, recombinant His-tagged enzyme, SDS-PAGE [Pseudopedobacter saltans]
pH optimum: 6 [Pseudopedobacter saltans]
pH range: 5-9 (recombinant enzyme, activity range, profile overview) [Pseudopedobacter saltans]
Temperature optimum: 40 °C [Pseudopedobacter saltans]
Temperature range: 10-55 °C (recombinant enzyme, activity range, profile overview) [Pseudopedobacter saltans]
pH stability: 4.5 (purified recombinant enzyme, 25°C, 90 min, 25% activity remaining) [Pseudopedobacter saltans]; 5.5 (purified recombinant enzyme, 25°C, 90 min, 50% activity remaining) [Pseudopedobacter saltans]; 6-8 (purified recombinant enzyme, 25°C, 90 min, over 80% activity remaining) [Pseudopedobacter saltans]; 8.5 (purified recombinant enzyme, 25°C, 90 min, 50% activity remaining) [Pseudopedobacter saltans]; 9 (purified recombinant enzyme, 25°C, 90 min, 25% activity remaining) [Pseudopedobacter saltans]
Thermal stability: 40 °C (purified recombinant enzyme, pH 6.0, 90 min, stable up to) [Pseudopedobacter saltans]; 45 °C (purified recombinant enzyme, pH 6.0, 90 min, loss of 50% activity) [Pseudopedobacter saltans]; 50 °C (purified recombinant enzyme, pH 6.0, 90 min, loss of 70% activity) [Pseudopedobacter saltans]; 60 °C (purified recombinant enzyme, pH 6.0, 90 min, inactivation) [Pseudopedobacter saltans]
Cloning: gene Pedsa_2704, DNA and amino acid sequence determination and analysis, phylogenetic analysis and tree, recombinant expression of His-tagged enzyme in Escherichia coli strain BL21(DE3), subcloning in Escherichia coli strain TOP10 [Pseudopedobacter saltans]
Purification: recombinant His-tagged enzyme from Escherichia coli strain BL21(DE3) by nickel affinity chromatography and dialysis [Pseudopedobacter saltans]
Application: the enzyme can be used for various biotechnological applications such as for prebiotic xylooligosaccharides and bioethanol production from pretreated agrowaste biomass [Pseudopedobacter saltans]
Names used: beta-1,4-xylanase [Pseudopedobacter saltans]; endo-acting beta-1,4-xylanase [Pseudopedobacter saltans]; Pedsa_2704 [Pseudopedobacter saltans]; PsGH10A [Pseudopedobacter saltans]